Text mining of the figure suggests these Homo sapiens genes: CYP2R1, CYP24A1, CYP27B1, VDR

Caption: Diagram showing the fundamental steps and P450 enzymes involved in vitamin D biosynthesis and degradation pathway. Cholecalciferol (D3) is converted via two steps to make the potent active ligand for vitamin D receptor (VDR). CYP24A1 participates in degradation (at two possible steps), the CYP24A1 gene being activated when Ca2+ levels are sufficient and thus less VDR action is needed.
Paper: Human cytochromes P450 in health and disease. Daniel W. Nebert, et al. Philos Trans R Soc Lond B Biol Sci. 2013 Feb 19;368(1612):20120431. PMC3538421, F5
Pathway figure: Diagram showing the fundamental steps and P450 enzymes involved in vitamin D biosynthesis and degradation pathway
